Plazomicin Action Pathway (PW127876)

Organism: Homo sapiens
Category: Drug Action

Description
Plazomicin, also known as Zemdri, is an antibiotic from the aminoglycoside family. This drug is mainly used to treat complicated urinary tract infections. This drug is a next-generation aminoglycoside, it is synthetically derived from Sisomicin. It was designed to evade all clinically relevant aminoglycoside-modifying enzymes, which contribute to the resistance mechanism for aminoglycoside therapy in many bacteria. This drug binds to bacterial 30S ribosomal subunit and inhibits protein synthesis. Aminoglycosides typically bind to the ribosomal aminoacyl-tRNA site (A-site) and induce a conformational change to further facilitate the binding between the rRNA and the antibiotic. This leads to codon misreading and mistranslation of mRNA during bacterial protein synthesis. Plazomicin actually binds and inhibits the 30S ribosomal protein S11. It is administered via an intravenous injection.

Genes in the diagram
rpsK

Compounds and other labels in the diagram
Acceptor; Bacterial Ribosome; Protein; Ribosome

References
PMID 29126136, PMID 26419762, PMID 29091226, PMID 29091224, PMID 27919895